MNXR156197: CDP-ethanolamine: diacylglycerol ethanolamine phosphotransferase (22:6(4Z,7Z,10Z,13Z,16Z,19Z)/18:3(9Z,12Z,15Z))

Reaction: 1,2-Diacyl-sn-glycerol(22:6(4Z,7Z,10Z,13Z,16Z,19Z)/18:3(9Z,12Z,15Z)) (MNXM1091582) + CDP-ethanolamine (MNXM1103456) = Phosphatidylethanolamine(22:6(4Z,7Z,10Z,13Z,16Z,19Z)/18:3(9Z,12Z,15Z)) (MNXM1093917) + CMP (MNXM1103302)
Not balanced or not checked.
Compounds:
- 1,2-Diacyl-sn-glycerol(22:6(4Z,7Z,10Z,13Z,16Z,19Z)/18:3(9Z,12Z,15Z)) (MNXM1091582; biggM:12dgr226n3183n3)
- CDP-ethanolamine (MNXM1103456; chebi:57876), C11H19N4O11P2, charge -1, SMILES NC1=NC(=O)N([C@@H]2O[C@H](COP(=O)([O-])OP(=O)([O-])OCC[NH3+])[C@@H](O)[C@H]2O)C=C1
- Phosphatidylethanolamine(22:6(4Z,7Z,10Z,13Z,16Z,19Z)/18:3(9Z,12Z,15Z)) (MNXM1093917; biggM:pe226n3183n3)
- CMP (MNXM1103302; chebi:60377), C9H12N3O8P, charge -2, SMILES NC1=NC(=O)N([C@@H]2O[C@H](COP(=O)([O-])[O-])[C@@H](O)[C@H]2O)C=C1

The same reaction in each source database:
- BiGG ETHAPT_DHA_ALNA_c (CDP-ethanolamine: diacylglycerol ethanolamine phosphotransferase (22:6(4Z,7Z,10Z,13Z,16Z,19Z)/18:3(9Z,12Z,15Z))): CMP C9H12N3O8P + H+ + Phosphatidylethanolamine(22:6(4Z,7Z,10Z,13Z,16Z,19Z)/18:3(9Z,12Z,15Z)) = CDPethanolamine C11H19N4O11P2 + 1,2-Diacyl-sn-glycerol(22:6(4Z,7Z,10Z,13Z,16Z,19Z)/18:3(9Z,12Z,15Z))
